Reaction: NADH (MNXM10) + plumbagin (MNXM21012) = 2-Methyl-5-hydroxy-hydronaphthoquinone (MNXM164150) + NAD(+) (MNXM8)
Not balanced or not checked.

The same reaction in each source database:
- SABIO-RK: NADH + H+ + 2-Methyl-5-hydroxy-1,4-naphthoquinone = NAD+ + 2-Methyl-5-hydroxy-hydronaphthoquinone

Names: NADH peroxidase
EC numbers: 1.11.1.1 (NADH peroxidase)
Source identifiers: SABIO-RK 11189
MetaNetX MNXR130300
